Loss of VHL to HIF-1 signaling pathway
KEGG network element N00080, Homo sapiens
Type: Variant

Definition:
(VHL*+RBX1+ELOC+ELOB+CUL2) // HIF1A == ARNT => (SLC2A1,VEGFA,TGFB,PDGFB,TGFA)

Steps:
Step 1: (VHL*+RBX1+ELOC+ELOB+CUL2) has lost its interaction with HIF1A.
Step 2: HIF1A forms a complex with ARNT.
Step 3: ARNT induces expression of (SLC2A1,VEGFA,TGFB,PDGFB,TGFA) (SLC2A1, VEGFA, TGFB1, TGFB2, TGFB3, PDGFB, TGFA).

Variants:
- 7428v1 (VHL*)  VHL loss

Genes:
- VHL; von Hippel-Lindau tumor suppressor (GeneID 7428)
- RBX1; ring-box 1 (GeneID 9978)
- ELOC; elongin C (GeneID 6921)
- ELOB; elongin B (GeneID 6923)
- CUL2; cullin 2 (GeneID 8453)
- HIF1A; hypoxia inducible factor 1 alpha subunit (GeneID 3091)
- ARNT; aryl hydrocarbon receptor nuclear translocator (GeneID 405)
- SLC2A1; solute carrier family 2 member 1 (GeneID 6513)
- VEGFA; vascular endothelial growth factor A (GeneID 7422)
- TGFB1; transforming growth factor beta 1 (GeneID 7040)
- TGFB2; transforming growth factor beta 2 (GeneID 7042)
- TGFB3; transforming growth factor beta 3 (GeneID 7043)
- PDGFB; platelet derived growth factor subunit B (GeneID 5155)
- TGFA; transforming growth factor alpha (GeneID 7039)

Network maps:
- HIF signaling (nt06542)
- Renal cell carcinoma (nt06264)
- HIF-1 signaling (cancer) (nt06225)

Pathways:
- Renal cell carcinoma (hsa05211)

Diseases:
- Renal cell carcinoma (H00021)

References:
- Cohen HT and McGovern FJ. Renal-cell carcinoma. N Engl J Med 353:2477-90 (2005) doi:10.1056/NEJMra043172
- Linehan WM and Zbar B. Focus on kidney cancer. Cancer Cell 6:223-8 (2004) doi:10.1016/j.ccr.2004.09.006
- Pavlovich CP and Schmidt LS. Searching for the hereditary causes of renal-cell carcinoma. Nat Rev Cancer 4:381-93 (2004) doi:10.1038/nrc1364
